Organism: Homo sapiens
Source: DisGeNet, disease

Members (3):
- AICDA, CD40, UNG

Category: Hyper-IgM Immunodeficiency Syndrome, Type 2